Possible Homo sapiens genes, matched automatically to the figure's text: EGF, EGFR, G6PD, TIGAR, RRAD

Caption: Summary of various metabolic pathways involving p21. A schematic showing p21’s central role in multiple biological pathways. In the RAS/RAF/MEK/ERK cascade, activation triggers p21 to bind with cyclin-dependent kinases (CDKs), exerting inhibitory control over the cell cycle. Metabolic stress, including low glucose levels, influences p21 modulation, ultimately leading to the upregulation of both p53 and p21, resulting in cell cycle arrest. p21 actively participates in anti-oncogenic pathways by binding with PCNA for DNA repair. The diagram illustrates p21 and p53’s interplay, with p53 sensing oncogenic processes and p21 acting as a cycle progression switch. The RAS/RAF/MEK/ERK pathway was observed in mice embryonic stem cells [165]. The AMPK pathway was observed in human embryonic kidney cells [156]. The p53/TIGAR pathway was observed in various human tumor cells including breast, lung, and bone tumor (osteosarcoma) cells [146]. The p53/RRAD pathway was observed in human lung cancer cells [147]. The p53/GLUT pathway was observed in human bone tumor (osteosarcoma) cells [150]. The p53/G6PD pathway was observed in human lung cancer cells [151]. EGF: EGF (Epidermal Growth Factor),]; EGFR: EGFR (Epidermal Growth Factor Receptor); RAS: KRAS, HRAS, NRAS (various RAS Proto-Oncogenes); RAF: RAF1 (RAF1 Proto-Oncogene, Serine/Threonine Kinase); MEK: MAP2K1 (Mitogen-Activated Protein Kinase Kinase 1); ERK: MAPK1 (Mitogen-Activated Protein Kinase 1); ATP:ADP/AMP: ATP1A1; AMPK: PRKAA1, PRKAA2 (Protein Kinase AMP-Activated Catalytic Subunit Alpha 1 and 2); GLUT1: SLC2A1 (Solute Carrier Family 2 Member 1); GLUT4: SLC2A4 (Solute Carrier Family 2 Member 4); G6PD: G6PD (glucose-6-phosphate dehydrogenase); TIGAR: C12orf5 (TP53-Induced Glycolysis Regulatory Phosphatase); RRAD: RRAD (RAS-related glycolysis inhibitor and calcium channel regulator); PCRNA: PCNA (Proliferating Cell Nuclear Antigen)
Paper: The Emerging Role of p21 in Diabetes and Related Metabolic Disorders. Omar Elmitwalli, et al. Int J Mol Sci. 2024 Dec;25(23). PMC11641910, F2
Pathway figure: Various metabolic pathways involving p21
